ZNF197 (zinc finger protein 197)
Signalling relations curated in SPIKE. Organism: Homo sapiens.

Interacts with: TRIM28 [PMID 12682018]; DISC1 (Y2H) [PMID 17043677, 17145710]; NDEL1 (Y2H) [PMID 17043677, 17145710]